hsa-miR-548ac
Homo sapiens, miRTarBase

Content: experimentally tested microRNA to target interactions; genes are those of the organism named

Weak evidence from HITS-CLIP, PMID 19536157 (13):
- RHOA (ras homolog family member A)
- U2SURP (U2 snRNP associated SURP domain containing)
- TADA3 (transcriptional adaptor 3)
- GTF2F2 (general transcription factor IIF subunit 2)
- LAMTOR1 (late endosomal/lysosomal adaptor, MAPK and MTOR activator 1)
- BUB3 (BUB3 mitotic checkpoint protein)
- PKIA (cAMP-dependent protein kinase inhibitor alpha)
- NEGR1 (neuronal growth regulator 1)
- TMLHE (trimethyllysine hydroxylase, epsilon)
- CCBE1 (collagen and calcium binding EGF domains 1)
- G2E3 (G2/M-phase specific E3 ubiquitin protein ligase)
- MYOCD (myocardin)
- ZNF460 (zinc finger protein 460)

Weak evidence from HITS-CLIP, PMID 21572407 (1):
- PGM3 (phosphoglucomutase 3)

Weak evidence from HITS-CLIP, PMID 23313552 (21):
- NHLRC2 (NHL repeat containing 2)
- KCNJ15 (potassium inwardly rectifying channel subfamily J member 15)
- LDLR (low density lipoprotein receptor)
- TRIM45 (tripartite motif containing 45)
- ZNF845 (zinc finger protein 845)
- TMPPE (transmembrane protein with metallophosphoesterase domain)
- MAP3K1 (mitogen-activated protein kinase kinase kinase 1)
- MRO (maestro)
- RSRC1 (arginine and serine rich coiled-coil 1)
- XRN2 (5'-3' exoribonuclease 2)
- DGS2 (DiGeorge syndrome/velocardiofacial syndrome complex 2)
- NEO1 (neogenin 1)
- ELAPOR1 (endosome-lysosome associated apoptosis and autophagy regulator 1)
- ZFHX3 (zinc finger homeobox 3)
- SCIMP (SLP adaptor and CSK interacting membrane protein)
- HYCC2 (hyccin PI4KA lipid kinase complex subunit 2)
- HHIP (hedgehog interacting protein)
- NUDT7 (nudix hydrolase 7)
- SEMA4D (semaphorin 4D)
- TJP1 (tight junction protein 1)
- SOAT1 (sterol O-acyltransferase 1)

Weak evidence from HITS-CLIP, PMID 23824327 (82):
TRMT9B, ERCC1, UNC93A, KCNK10, TCEAL4, RNF2, B3GALNT1, STEAP4, BTBD3, VDR, PEDS1-UBE2V1, PRR3, ESR1, INO80C, TASOR, FMC1-LUC7L2, TCF24, TGIF2, LCOR, EDIL3, GINS2, SFT2D2, TRPC3, CYRIA, PTEN,
GDPGP1, PCMTD2, AMPD3, TNFRSF13C, HNRNPA1, LUC7L2, CFAP65, AP3B1, ZNF652, ZCCHC9, ALYREF, TRIB2, MARCHF2, UFM1, SALL1, PTPN11, RC3H1, NAV2, MAX, QNG1, SGO2, RRAGC, RAPH1, SIX4, TNPO1,
SLC25A51, AAGAB, CCR5, PNRC1, UBE2V1, CLNK, ZNF518B, PEDS1, NRXN1, SLC2A4, ARID4A, CD59, FMNL3, ANGPTL2, BRD4, HIPK3, GPC5, TOR1AIP2, SYT2, USF3, LSM14A, TXNL1, NOP53, SERBP1, GIN1,
SLC30A1, KDM5A, RAP2B, RPL3L, PCNX2, ARLN, MMS22L

Weak evidence from HITS-CLIP, PMID 24906430 (2):
- ATP9A (ATPase phospholipid transporting 9A)
- NKTR (natural killer cell triggering receptor)

Weak evidence from HITS-CLIP, PMID 27418678 (5):
KLHDC10, KIF1B, CCNI2, LANCL3, DENND10

Weak evidence from PAR-CLIP, HITS-CLIP, PMID 21572407 (1):
NPM3

Weak evidence from PAR-CLIP, PMID 20371350 (30):
ACOT9, ARID1A, ATF7IP, CBX3, CELF1, CELF2, CMTM6, DEPDC1B, EIF2S2, GAL3ST3, GRB2, GRPEL2, GSKIP, HOXA9, KHSRP, MPZL1, MTMR3, MYBL1, NRBF2, PHF19, PSAT1, RBPJ, RFX1, RMND5A, SKI,
THYN1, TMEM64, TRA2B, VPS50, ZNF678

Weak evidence from PAR-CLIP, PMID 21572407 (30):
- ALG1 (ALG1 chitobiosyldiphosphodolichol beta-mannosyltransferase)
- ARF1 (ARF GTPase 1)
- ARK2N (arkadia (RNF111) N-terminal like PKA signaling regulator 2N)
- CDC27 (cell division cycle 27)
- CDK5R1 (cyclin dependent kinase 5 regulatory subunit 1)
- CNIH1 (cornichon family member 1)
- DAZAP1 (DAZ associated protein 1)
- DCUN1D3 (defective in cullin neddylation 1 domain containing 3)
- HDGFL2 (HDGF like 2)
- ITGA2 (integrin subunit alpha 2)
- LEPROT (leptin receptor overlapping transcript)
- LLGL2 (LLGL scribble cell polarity complex component 2)
- MFAP3 (microfibril associated protein 3)
- MTF2 (metal response element binding transcription factor 2)
- RAB5IF (RAB5 interacting factor)
- RECK (reversion inducing cysteine rich protein with kazal motifs)
- SLC25A43 (solute carrier family 25 member 43)
- SLC29A1 (solute carrier family 29 member 1 (Augustine blood group))
- SNCB (synuclein beta)
- SPC25 (SPC25 component of NDC80 kinetochore complex)
- SPPL3 (signal peptide peptidase like 3)
- STRN3 (striatin 3)
- SYNCRIP (synaptotagmin binding cytoplasmic RNA interacting protein)
- TSPAN3 (tetraspanin 3)
- TVP23C (trans-golgi network vesicle protein 23 homolog C)
- VEZF1 (vascular endothelial zinc finger 1)
- YAF2 (YY1 associated factor 2)
- YY2 (YY2 transcription factor)
- ZNF681 (zinc finger protein 681)
- ZNF829 (zinc finger protein 829)

Weak evidence from PAR-CLIP, PMID 22012620 (22):
- ZNF100 (zinc finger protein 100)
- MGARP (mitochondria localized glutamic acid rich protein)
- WDR13 (WD repeat domain 13)
- ARL10 (ARF like GTPase 10)
- SYNM (synemin)
- VKORC1L1 (vitamin K epoxide reductase complex subunit 1L1)
- CABLES1 (Cdk5 and Abl enzyme substrate 1)
- SEL1L (SEL1L adaptor subunit of SYVN1 ubiquitin ligase)
- ATRNL1 (attractin like 1)
- SMU1 (SMU1 DNA replication regulator and spliceosomal factor)
- COL4A3 (collagen type IV alpha 3 chain)
- PPIA (peptidylprolyl isomerase A)
- MKRN3 (makorin ring finger protein 3)
- FBLN2 (fibulin 2)
- RNF20 (ring finger protein 20)
- CLASP1 (cytoplasmic linker associated protein 1)
- RAB33B (RAB33B, member RAS oncogene family)
- TOMM20 (translocase of outer mitochondrial membrane 20)
- TBC1D22B (TBC1 domain family member 22B)
- TMEM18 (transmembrane protein 18)
- PDE5A (phosphodiesterase 5A)
- FAM169A (family with sequence similarity 169 member A)

Weak evidence from PAR-CLIP, PMID 22100165 (18):
ABHD2 ACSL3 ADAMTS5 CD1D EXD2 FRMD5 GABRB3 HMX3 HSBP1 IMP3 P2RY10 PALM2AKAP2 PTPRG RABIF TEX55 TMCC3 TMEM158 TNFSF15

Weak evidence from PAR-CLIP, PMID 22291592 (1):
- SF1 (splicing factor 1)

Weak evidence from PAR-CLIP, PMID 23446348 (20):
MC2R MBNL3 XRCC3 PURA HMGN2 CDC5L AMER1 BCAT1 MRGBP LRRC55 PSMA2 FBXL13 YES1 NHLRC3 ID4 SSU72 MYBPC1 MYO6 UBE2D1 PPP3R1

Weak evidence from PAR-CLIP, PMID 23592263 (30):
- ABCE1 (ATP binding cassette subfamily E member 1)
- ACTB (actin beta)
- AKAP11 (A-kinase anchoring protein 11)
- ANKEF1 (ankyrin repeat and EF-hand domain containing 1)
- AR (androgen receptor)
- BMAL1 (basic helix-loop-helix ARNT like 1)
- CDKN1B (cyclin dependent kinase inhibitor 1B)
- GRK2 (G protein-coupled receptor kinase 2)
- IGF1R (insulin like growth factor 1 receptor)
- INHBA (inhibin subunit beta A)
- KANSL1 (KAT8 regulatory NSL complex subunit 1)
- M6PR (mannose-6-phosphate receptor, cation dependent)
- NEK7 (NIMA related kinase 7)
- NKAPD1 (NKAP domain containing 1)
- NR2F2 (nuclear receptor subfamily 2 group F member 2)
- NUDT19 (nudix hydrolase 19)
- PDE4D (phosphodiesterase 4D)
- PDIA6 (protein disulfide isomerase family A member 6)
- POGK (pogo transposable element derived with KRAB domain)
- POLR2D (RNA polymerase II subunit D)
- RHOB (ras homolog family member B)
- SDC4 (syndecan 4)
- SKIL (SKI like proto-oncogene)
- SOX4 (SRY-box transcription factor 4)
- SUZ12 (SUZ12 polycomb repressive complex 2 subunit)
- TM9SF3 (transmembrane 9 superfamily member 3)
- TSC22D2 (TSC22 domain family member 2)
- UGCG (UDP-glucose ceramide glucosyltransferase)
- YWHAZ (tyrosine 3-monooxygenase/tryptophan 5-monooxygenase activation protein zeta)
- ZNF101 (zinc finger protein 101)

Weak evidence from PAR-CLIP, PMID 24398324 (3):
CDC37L1, CELSR3, HSPA1B

Weak evidence from PAR-CLIP, PMID 26701625 (5):
- AGAP1 (ArfGAP with GTPase domain, ankyrin repeat and PH domain 1)
- PHF12 (PHD finger protein 12)
- GATM (glycine amidinotransferase)
- HYCC1 (hyccin PI4KA lipid kinase complex subunit 1)
- LRRC58 (leucine rich repeat containing 58)

Weak evidence from PAR-CLIP, PMID 27292025 (9):
MDM4, PF4, SUGT1, SRP19, GEMIN6, CAPZA1, HCFC1, PTPRB, CAMLG
